Reaction: 2 L-dehydroascorbic acid (MNXM1108062) + all-trans-zeaxanthin (MNXM1364630) + 2 H2O (WATER) = 2 H(+) (MNXM1) + 2 L-ascorbate (MNXM727871) + all-trans-violaxanthin (MNXM738452)
Mass and charge balanced.
Compounds:
- L-dehydroascorbic acid (MNXM1108062; chebi:27956), C6H6O6, charge 0, SMILES O=C1O[C@H]([C@@H](O)CO)C(=O)C1=O
- all-trans-zeaxanthin (MNXM1364630; chebi:27547), C40H56O2, charge 0, SMILES CC1=C(/C=C/C(C)=C/C=C/C(C)=C/C=C/C=C(C)/C=C/C=C(C)/C=C/C2=C(C)C[C@@H](O)CC2(C)C)C(C)(C)C[C@H](O)C1
- H2O (WATER; mnx:WATER), H2O, charge 0, SMILES [H]O[H]
- H(+) (MNXM1; mnx:PROTON), H, charge 1, SMILES [H+]
- L-ascorbate (MNXM727871; chebi:38290), C6H7O6, charge -1, SMILES O=C1O[C@H]([C@@H](O)CO)C([O-])=C1O
- all-trans-violaxanthin (MNXM738452; chebi:35288), C40H56O4, charge 0, SMILES CC(/C=C/C=C(C)/C=C/[C@@]12O[C@]1(C)C[C@@H](O)CC2(C)C)=C\C=C\C=C(C)\C=C\C=C(C)\C=C\[C@@]12O[C@]1(C)C[C@@H](O)CC2(C)C

The same reaction in each source database:
- KEGG: Violaxanthin + 2 Ascorbate <=> Zeaxanthin + 2 Dehydroascorbate + 2 H2O
- ModelSEED: 2 L-Ascorbate + 2 H+ + Violaxanthin = 2 H2O + 2 Dehydroascorbate + Zeaxanthin

Names: violaxanthin:ascorbate oxidoreductase; violaxanthin de-epoxidase; RXN-13185.c
EC numbers: 1.10.99.3 (Transferred entry: 1.23.5.1); 1.23.5.1 (violaxanthin de-epoxidase)
Source identifiers: KEGG R10055, ModelSEED rxn23449
MetaNetX MNXR191878
